serine/threonine-protein kinase HSL1, negative regulator of Swe1 kinase
KEGG ortholog K02515
Symbol: HSL1
EC: 2.7.11.-

Pathways
* MAPK signaling pathway - yeast (map04011)
* Cell cycle - yeast (map04111)

Functional classification
* KEGG Orthology (KO) > Brite Hierarchies > Protein families: metabolism > Protein kinases
* KEGG Orthology (KO) > Brite Hierarchies > Protein families: signaling and cellular processes > Cytoskeleton proteins
* Protein kinases > Serine/threonine kinases: CAMK group > CAMKL family
* Cytoskeleton proteins > Eukaryotic cytoskeleton proteins > Septins > Septin associated proteins

Genes in model organisms
* Saccharomyces cerevisiae (budding yeast): HSL1

Cross-references
* COG: COG0515

References
* King K et al. Roles of Hsl1p and Hsl7p in Swe1p degradation: beyond septin tethering. Eukaryot Cell 11:1496-502 (2012) doi:10.1128/EC.00196-12
